# 3-[(3aS,4S,7aS)-7a-methyl-1,5-dioxo-octahydro-1H-inden-4-yl]propanoate---CoA ligase
EC 6.2.1.41
Class: Ligases > Forming carbon-sulfur bonds > Acid-thiol ligases
Systematic name: 3-[(3aS,4S,7aS)-7a-methyl-1,5-dioxo-octahydro-1H-inden-4-yl]propanoate:CoA ligase (AMP-forming)
Also called: fadD3 (gene name); HIP---CoA ligase

[Reaction]
  ATP + 3-[(3aS,4S,7aS)-7a-methyl-1,5-dioxo-octahydro-1H-inden-4-yl]propanoate + CoA = AMP + diphosphate + 3-[(3aS,4S,7aS)-7a-methyl-1,5-dioxo-octahydro-1H-inden-4-yl]propanoyl-CoA

[Reactions in KEGG]
  ATP + 3-[(3aS,4S,7aS)-7a-Methyl-1,5-dioxo-octahydro-1H-inden-4-yl]propanoate + CoA <=> AMP + Diphosphate + 3-[(3aS,4S,7aS)-7a-Methyl-1,5-dioxo-octahydro-1H-inden-4-yl]propanoyl-CoA (R10769)

[Substrates]
  ATP; 3-[(3aS,4S,7aS)-7a-methyl-1,5-dioxo-octahydro-1H-inden-4-yl]propanoate; CoA

[Products]
  AMP; diphosphate; 3-[(3aS,4S,7aS)-7a-methyl-1,5-dioxo-octahydro-1H-inden-4-yl]propanoyl-CoA

[Pathways]
  Steroid degradation (map00984)
  Metabolic pathways (map01100)
  Microbial metabolism in diverse environments (map01120)

[Comment]
  The enzyme, characterized from actinobacterium Mycobacterium tuberculosis, catalyses a step in the degradation of cholesterol and cholate. The enzyme is very specific for its substrate, and requires that the side chain at C17 is completely removed.

[Orthologs]
  HIP---CoA ligase (fadD3, K18687)

[History]
  EC 6.2.1.41 created 2014

[References]
  Horinouchi M et al. ORF18-disrupted mutant of Comamonas testosteroni TA441 accumulates significant amounts of 9,17-dioxo-1,2,3,4,10,19-hexanorandrostan-5-oic acid and its derivatives after incubation with steroids. J Steroid Biochem Mol Biol 101:78-84 (2006) PMID:16891113
  Casabon I et al. FadD3 is an acyl-CoA synthetase that initiates catabolism of cholesterol rings C and D in actinobacteria. Mol Microbiol 87:269-83 (2013) PMID:23146019
